Arsenic (part 18 of 41)
Homo sapiens, Comparative Toxicogenomics Database, MeSH D001151

- salvianolic acid A inhibits the reaction [[sodium arsenite results in increased abundance of Arsenic] which results in increased expression of IREB2 protein] (PMID 37879473)
- [sodium arsenite results in increased abundance of Arsenic] which results in increased expression of IREB2 protein (PMID 37879473)
- [sodium arsenite results in increased abundance of Arsenic] which results in decreased expression of IRF8 mRNA (PMID 39836092)
- [sodium arsenate results in increased abundance of Arsenic] which results in increased expression of IRS1 mRNA (PMID 32525701)
- [Palmitic Acid co-treated with Arsenic] results in increased expression of IRS2 mRNA (PMID 33736254)
- [sodium arsenite results in increased abundance of Arsenic] which results in increased expression of ISG20L2 mRNA (PMID 39836092)
- [[sodium arsenite results in increased abundance of Arsenic] co-treated with [manganese chloride results in increased abundance of Manganese]] results in increased expression of ISL2 mRNA (PMID 39836092)
- [sodium arsenite results in increased abundance of Arsenic] which results in increased expression of ISL2 mRNA (PMID 39836092)
- [[sodium arsenite results in increased abundance of Arsenic] co-treated with [manganese chloride results in increased abundance of Manganese]] results in increased expression of ISOC1 mRNA (PMID 39836092)
- [sodium arsenite results in increased abundance of Arsenic] which results in increased expression of ISOC1 mRNA (PMID 39836092)
- [[sodium arsenite results in increased abundance of Arsenic] co-treated with [manganese chloride results in increased abundance of Manganese]] results in increased expression of ISOC2 mRNA (PMID 39836092)
- [sodium arsenite results in increased abundance of Arsenic] which results in increased expression of ISOC2 mRNA (PMID 39836092)
- [[sodium arsenite results in increased abundance of Arsenic] co-treated with [manganese chloride results in increased abundance of Manganese]] results in decreased expression of ISYNA1 mRNA (PMID 39836092)
- [sodium arsenite results in increased abundance of Arsenic] which results in decreased expression of ISYNA1 mRNA (PMID 39836092)
- [[sodium arsenite results in increased abundance of Arsenic] co-treated with [manganese chloride results in increased abundance of Manganese]] results in increased expression of ITFG2 mRNA (PMID 39836092)
- [[sodium arsenite results in increased abundance of Arsenic] co-treated with [manganese chloride results in increased abundance of Manganese]] results in decreased expression of ITGA3 mRNA (PMID 39836092)
- [sodium arsenite results in increased abundance of Arsenic] which results in decreased expression of ITGA3 mRNA (PMID 39836092)
- [sodium arsenite results in increased abundance of Arsenic] which results in decreased expression of ITGA4 mRNA (PMID 39836092)
- [sodium arsenate results in increased abundance of Arsenic] which results in increased expression of ITGA5 mRNA (PMID 32525701)
- [[sodium arsenite results in increased abundance of Arsenic] co-treated with [manganese chloride results in increased abundance of Manganese]] results in decreased expression of ITGA5 mRNA (PMID 39836092)
- [sodium arsenite results in increased abundance of Arsenic] which results in decreased expression of ITGA5 mRNA (PMID 39836092)
- [sodium arsenite results in increased abundance of Arsenic] which results in increased expression of ITGAV mRNA (PMID 39836092)
- [[sodium arsenite results in increased abundance of Arsenic] co-treated with [manganese chloride results in increased abundance of Manganese]] results in decreased expression of ITGB3BP mRNA (PMID 39836092)
- [sodium arsenite results in increased abundance of Arsenic] which results in decreased expression of ITGB3BP mRNA (PMID 39836092)
- [sodium arsenite results in increased abundance of Arsenic] which results in increased expression of ITGB5 mRNA (PMID 39836092)
- [sodium arsenite results in increased abundance of Arsenic] which results in decreased expression of ITM2C mRNA (PMID 39836092)
- [sodium arsenate results in increased abundance of Arsenic] which results in increased expression of ITPKA mRNA (PMID 32525701)
- [[sodium arsenite results in increased abundance of Arsenic] co-treated with [manganese chloride results in increased abundance of Manganese]] results in decreased expression of ITPR3 mRNA (PMID 39836092)
- [sodium arsenite results in increased abundance of Arsenic] which results in decreased expression of ITPR3 mRNA (PMID 39836092)
- [sodium arsenite results in increased abundance of Arsenic] which results in decreased expression of ITPRID2 mRNA (PMID 39836092)
- [[sodium arsenite results in increased abundance of Arsenic] co-treated with [manganese chloride results in increased abundance of Manganese]] results in decreased expression of ITPRIP mRNA (PMID 39836092)
- [[sodium arsenite results in increased abundance of Arsenic] co-treated with [manganese chloride results in increased abundance of Manganese]] results in decreased expression of ITSN1 mRNA (PMID 39836092)
- [sodium arsenate results in increased abundance of Arsenic] which results in decreased expression of IVL mRNA (PMID 32525701)
- [sodium arsenite results in increased abundance of Arsenic] which results in decreased expression of IVNS1ABP mRNA (PMID 39836092)
- [[sodium arsenite results in increased abundance of Arsenic] co-treated with [manganese chloride results in increased abundance of Manganese]] results in decreased expression of IWS1 mRNA (PMID 39836092)
- [sodium arsenate results in increased abundance of Arsenic] which results in increased expression of IZUMO4 mRNA (PMID 32525701)
- [sodium arsenite results in increased abundance of Arsenic] which results in increased expression of JADE3 mRNA (PMID 39836092)
- [[sodium arsenite results in increased abundance of Arsenic] co-treated with [manganese chloride results in increased abundance of Manganese]] results in decreased expression of JAG1 mRNA (PMID 39836092)
- [sodium arsenite results in increased abundance of Arsenic] which results in decreased expression of JAG1 mRNA (PMID 39836092)
- [[sodium arsenite results in increased abundance of Arsenic] co-treated with [manganese chloride results in increased abundance of Manganese]] results in decreased expression of JAG2 mRNA (PMID 39836092)
- [sodium arsenite results in increased abundance of Arsenic] which results in decreased expression of JAG2 mRNA (PMID 39836092)
- [[sodium arsenite results in increased abundance of Arsenic] co-treated with [manganese chloride results in increased abundance of Manganese]] results in increased expression of JAGN1 mRNA (PMID 39836092)
- [sodium arsenite results in increased abundance of Arsenic] which results in decreased expression of JAK1 mRNA (PMID 39836092)
- [[sodium arsenite results in increased abundance of Arsenic] co-treated with [manganese chloride results in increased abundance of Manganese]] results in decreased expression of JAK2 mRNA (PMID 39836092)
- [sodium arsenite results in increased abundance of Arsenic] which results in decreased expression of JAK2 mRNA (PMID 39836092)
- [sodium arsenate results in increased abundance of Arsenic] which results in decreased expression of JAM3 mRNA (PMID 32525701)
- [[sodium arsenite results in increased abundance of Arsenic] co-treated with [manganese chloride results in increased abundance of Manganese]] results in increased expression of JAZF1 mRNA (PMID 39836092)
- [sodium arsenite results in increased abundance of Arsenic] which results in increased expression of JAZF1 mRNA (PMID 39836092)
- [[sodium arsenite results in increased abundance of Arsenic] co-treated with [manganese chloride results in increased abundance of Manganese]] results in increased expression of JKAMP mRNA (PMID 39836092)
- [sodium arsenite results in increased abundance of Arsenic] which results in increased expression of JKAMP mRNA (PMID 39836092)
- [sodium arsenate results in increased abundance of Arsenic] which results in increased expression of JMJD6 mRNA (PMID 32525701)
- [sodium arsenite results in increased abundance of Arsenic] which results in increased expression of JMJD6 mRNA (PMID 39836092)
- [[sodium arsenite results in increased abundance of Arsenic] co-treated with [manganese chloride results in increased abundance of Manganese]] results in decreased expression of JMJD8 mRNA (PMID 39836092)
- [[sodium arsenite results in increased abundance of Arsenic] co-treated with [manganese chloride results in increased abundance of Manganese]] results in decreased expression of JMY mRNA (PMID 39836092)
- [[sodium arsenite results in increased abundance of Arsenic] co-treated with [manganese chloride results in increased abundance of Manganese]] results in decreased expression of JOSD2 mRNA (PMID 39836092)
- [sodium arsenate results in increased abundance of Arsenic] which results in increased expression of JPH1 mRNA (PMID 32525701)
- [[sodium arsenite results in increased abundance of Arsenic] co-treated with [manganese chloride results in increased abundance of Manganese]] results in increased expression of JPH1 mRNA (PMID 39836092)
- [sodium arsenite results in increased abundance of Arsenic] which results in increased expression of JPH1 mRNA (PMID 39836092)
- [Arsenic co-treated with Iron] results in increased expression of JUN mRNA (PMID 31739468)
- [Palmitic Acid co-treated with Arsenic] results in increased expression of JUN mRNA (PMID 33736254)
- UCA1 mRNA promotes the reaction [Arsenic results in increased expression of JUN mRNA] (PMID 29248574)
- [sodium arsenate results in increased abundance of Arsenic] which results in decreased expression of JUP mRNA (PMID 32525701)
- [[sodium arsenite results in increased abundance of Arsenic] co-treated with [manganese chloride results in increased abundance of Manganese]] results in decreased expression of KANSL3 mRNA (PMID 39836092)
- [sodium arsenite results in increased abundance of Arsenic] which results in decreased expression of KANSL3 mRNA (PMID 39836092)
- [sodium arsenite results in increased abundance of Arsenic] which results in decreased expression of KAT2A mRNA (PMID 39836092)
- [[sodium arsenite results in increased abundance of Arsenic] co-treated with [manganese chloride results in increased abundance of Manganese]] results in decreased expression of KAT2B mRNA (PMID 39836092)
- [sodium arsenite results in increased abundance of Arsenic] which results in decreased expression of KAT2B mRNA (PMID 39836092)
- [[sodium arsenite results in increased abundance of Arsenic] co-treated with [manganese chloride results in increased abundance of Manganese]] results in decreased expression of KAT6B mRNA (PMID 39836092)
- KAT8 protein results in decreased susceptibility to Arsenic (PMID 21075096)
- [[sodium arsenite results in increased abundance of Arsenic] co-treated with [manganese chloride results in increased abundance of Manganese]] results in decreased expression of KATNAL1 mRNA (PMID 39836092)
- [sodium arsenite results in increased abundance of Arsenic] which results in decreased expression of KATNAL1 mRNA (PMID 39836092)
- [[sodium arsenite results in increased abundance of Arsenic] co-treated with [manganese chloride results in increased abundance of Manganese]] results in decreased expression of KBTBD2 mRNA (PMID 39836092)
- [sodium arsenite results in increased abundance of Arsenic] which results in decreased expression of KBTBD4 mRNA (PMID 39836092)
- [[sodium arsenite results in increased abundance of Arsenic] co-treated with [manganese chloride results in increased abundance of Manganese]] results in increased expression of KCNG1 mRNA (PMID 39836092)
- [sodium arsenite results in increased abundance of Arsenic] which results in increased expression of KCNG1 mRNA (PMID 39836092)
- [[sodium arsenite results in increased abundance of Arsenic] co-treated with [manganese chloride results in increased abundance of Manganese]] results in decreased expression of KCNH3 mRNA (PMID 39836092)
- [sodium arsenite results in increased abundance of Arsenic] which results in decreased expression of KCNH3 mRNA (PMID 39836092)
- [sodium arsenate results in increased abundance of Arsenic] which results in increased expression of KCNIP3 mRNA (PMID 32525701)
- [sodium arsenite results in increased abundance of Arsenic] which results in increased expression of KCNIP3 mRNA (PMID 39836092)
- [[sodium arsenite results in increased abundance of Arsenic] co-treated with [manganese chloride results in increased abundance of Manganese]] results in decreased expression of KCNMA1 mRNA (PMID 39836092)
- [sodium arsenite results in increased abundance of Arsenic] which results in decreased expression of KCNMA1 mRNA (PMID 39836092)
- [sodium arsenate results in increased abundance of Arsenic] which results in decreased expression of KCNMB4 mRNA (PMID 32525701)
- Arsenic affects the expression of and affects the methylation of KCNQ1 (PMID 28927277)
- [sodium arsenite results in increased abundance of Arsenic] which results in decreased expression of KCTD18 mRNA (PMID 39836092)
- [[sodium arsenite results in increased abundance of Arsenic] co-treated with [manganese chloride results in increased abundance of Manganese]] results in increased expression of KDM2A mRNA (PMID 39836092)
- [sodium arsenite results in increased abundance of Arsenic] which results in increased expression of KDM2A mRNA (PMID 39836092)
- [sodium arsenite results in increased abundance of Arsenic] which results in decreased expression of KDM2B mRNA (PMID 39836092)
- [sodium arsenite results in increased abundance of Arsenic] which results in decreased expression of KDM3B mRNA (PMID 39836092)
- [[sodium arsenite results in increased abundance of Arsenic] co-treated with [manganese chloride results in increased abundance of Manganese]] results in increased expression of KDM4A mRNA (PMID 39836092)
- [sodium arsenite results in increased abundance of Arsenic] which results in increased expression of KDM4A mRNA (PMID 39836092)
- [[sodium arsenite results in increased abundance of Arsenic] co-treated with [manganese chloride results in increased abundance of Manganese]] results in increased expression of KDM6B mRNA (PMID 39836092)
- [sodium arsenite results in increased abundance of Arsenic] which results in increased expression of KDM6B mRNA (PMID 39836092)
- [[sodium arsenite results in increased abundance of Arsenic] co-treated with [manganese chloride results in increased abundance of Manganese]] results in decreased expression of KIAA0513 mRNA (PMID 39836092)
- [sodium arsenite results in increased abundance of Arsenic] which results in decreased expression of KIAA0753 mRNA (PMID 39836092)
- [[sodium arsenite results in increased abundance of Arsenic] co-treated with [manganese chloride results in increased abundance of Manganese]] results in increased expression of KIAA0930 mRNA (PMID 39836092)
- [sodium arsenite results in increased abundance of Arsenic] which results in increased expression of KIAA1143 mRNA (PMID 39836092)
- [sodium arsenite results in increased abundance of Arsenic] which results in increased expression of KIAA1191 mRNA (PMID 39836092)
- [sodium arsenite results in increased abundance of Arsenic] which results in decreased expression of KIAA1549L mRNA (PMID 39836092)
- [sodium arsenite results in increased abundance of Arsenic] which results in decreased expression of KIAA1958 mRNA (PMID 39836092)
- [[sodium arsenite results in increased abundance of Arsenic] co-treated with [manganese chloride results in increased abundance of Manganese]] results in decreased expression of KICS2 mRNA (PMID 39836092)
- [sodium arsenite results in increased abundance of Arsenic] which results in decreased expression of KIF11 mRNA (PMID 39836092)
- [sodium arsenate results in increased abundance of Arsenic] which results in increased expression of KIF17 mRNA (PMID 32525701)
- [sodium arsenate results in increased abundance of Arsenic] which results in increased expression of KIF18B mRNA (PMID 32525701)
- [sodium arsenite results in increased abundance of Arsenic] which results in decreased expression of KIF22 mRNA (PMID 39836092)
- [[sodium arsenite results in increased abundance of Arsenic] co-treated with [manganese chloride results in increased abundance of Manganese]] results in decreased expression of KIF24 mRNA (PMID 39836092)
- [sodium arsenite results in increased abundance of Arsenic] which results in decreased expression of KIF24 mRNA (PMID 39836092)
- [sodium arsenite results in increased abundance of Arsenic] which results in decreased expression of KIF2C mRNA (PMID 39836092)
- [sodium arsenite results in increased abundance of Arsenic] which results in decreased expression of KIF5A mRNA (PMID 39836092)
- [[sodium arsenite results in increased abundance of Arsenic] co-treated with [manganese chloride results in increased abundance of Manganese]] results in decreased expression of KIFC1 mRNA (PMID 39836092)
- [sodium arsenite results in increased abundance of Arsenic] which results in decreased expression of KIFC1 mRNA (PMID 39836092)
- [sodium arsenite results in increased abundance of Arsenic] which results in increased expression of KIN mRNA (PMID 39836092)
- [[sodium arsenite results in increased abundance of Arsenic] co-treated with [manganese chloride results in increased abundance of Manganese]] results in decreased expression of KIRREL3 mRNA (PMID 39836092)
- [sodium arsenate results in increased abundance of Arsenic] which results in increased expression of KISS1R mRNA (PMID 32525701)
- [[sodium arsenite results in increased abundance of Arsenic] co-treated with [manganese chloride results in increased abundance of Manganese]] results in decreased expression of KIT mRNA (PMID 39836092)
- [sodium arsenite results in increased abundance of Arsenic] which results in decreased expression of KIT mRNA (PMID 39836092)
- [[sodium arsenite results in increased abundance of Arsenic] co-treated with [manganese chloride results in increased abundance of Manganese]] results in increased expression of KITLG mRNA (PMID 39836092)
- [sodium arsenite results in increased abundance of Arsenic] which results in increased expression of KITLG mRNA (PMID 39836092)
- [[sodium arsenite results in increased abundance of Arsenic] co-treated with [manganese chloride results in increased abundance of Manganese]] results in increased expression of KLF11 mRNA (PMID 39836092)
- [sodium arsenite results in increased abundance of Arsenic] which results in decreased expression of KLF12 mRNA (PMID 39836092)
- [[sodium arsenite results in increased abundance of Arsenic] co-treated with [manganese chloride results in increased abundance of Manganese]] results in increased expression of KLF16 mRNA (PMID 39836092)
- [sodium arsenite results in increased abundance of Arsenic] which results in increased expression of KLF16 mRNA (PMID 39836092)
- [sodium arsenate results in increased abundance of Arsenic] which results in decreased expression of KLF2 mRNA (PMID 32525701)
- [sodium arsenite results in increased abundance of Arsenic] which results in decreased expression of KLF2 mRNA (PMID 39836092)
- [[sodium arsenite results in increased abundance of Arsenic] which co-treated with Benzo(a)pyrene] results in increased expression of KLF4 protein (PMID 32802178)
- MCL1 protein affects the reaction [[[sodium arsenite results in increased abundance of Arsenic] which co-treated with Benzo(a)pyrene] results in increased expression of KLF5 protein] (PMID 32802178)
- [[sodium arsenite results in increased abundance of Arsenic] which co-treated with Benzo(a)pyrene] results in increased expression of KLF5 protein (PMID 32802178)
- [[sodium arsenite results in increased abundance of Arsenic] co-treated with [manganese chloride results in increased abundance of Manganese]] results in decreased expression of KLHDC3 mRNA (PMID 39836092)
- [sodium arsenite results in increased abundance of Arsenic] which results in decreased expression of KLHDC3 mRNA (PMID 39836092)
- [sodium arsenite results in increased abundance of Arsenic] which results in increased expression of KLHL11 mRNA (PMID 39836092)
- [[sodium arsenite results in increased abundance of Arsenic] co-treated with [manganese chloride results in increased abundance of Manganese]] results in increased expression of KLHL18 mRNA (PMID 39836092)
- [sodium arsenite results in increased abundance of Arsenic] which results in increased expression of KLHL18 mRNA (PMID 39836092)
- [sodium arsenate results in increased abundance of Arsenic] which results in increased expression of KLHL21 mRNA (PMID 32525701)
- [[sodium arsenite results in increased abundance of Arsenic] co-treated with [manganese chloride results in increased abundance of Manganese]] results in increased expression of KLHL21 mRNA (PMID 39836092)
- [[sodium arsenite results in increased abundance of Arsenic] co-treated with [manganese chloride results in increased abundance of Manganese]] results in decreased expression of KLHL22 mRNA (PMID 39836092)
- [[sodium arsenite results in increased abundance of Arsenic] co-treated with [manganese chloride results in increased abundance of Manganese]] results in increased expression of KLHL36 mRNA (PMID 39836092)
- [sodium arsenite results in increased abundance of Arsenic] which results in increased expression of KLHL8 mRNA (PMID 39836092)
- [[sodium arsenite results in increased abundance of Arsenic] co-treated with [manganese chloride results in increased abundance of Manganese]] results in increased expression of KLHL9 mRNA (PMID 39836092)
- [sodium arsenite results in increased abundance of Arsenic] which results in increased expression of KLHL9 mRNA (PMID 39836092)
- [sodium arsenate results in increased abundance of Arsenic] which results in decreased expression of KLK10 mRNA (PMID 32525701)
- [[sodium arsenite results in increased abundance of Arsenic] co-treated with [manganese chloride results in increased abundance of Manganese]] results in decreased expression of KLK15 mRNA (PMID 39836092)
- [sodium arsenate results in increased abundance of Arsenic] which results in decreased expression of KLK3 mRNA (PMID 32525701)
- [sodium arsenate results in increased abundance of Arsenic] which results in decreased expression of KLK6 mRNA (PMID 32525701)
- [sodium arsenate results in increased abundance of Arsenic] which results in decreased expression of KLK7 mRNA (PMID 32525701)
- [sodium arsenate results in increased abundance of Arsenic] which results in decreased expression of KLK8 mRNA (PMID 32525701)
- [sodium arsenate results in increased abundance of Arsenic] which results in decreased expression of KLK9 mRNA (PMID 32525701)
- [[sodium arsenite results in increased abundance of Arsenic] co-treated with [manganese chloride results in increased abundance of Manganese]] results in decreased expression of KMT2C mRNA (PMID 39836092)
- [sodium arsenite results in increased abundance of Arsenic] which results in decreased expression of KMT2C mRNA (PMID 39836092)
- [sodium arsenite results in increased abundance of Arsenic] which results in increased expression of KMT5A mRNA (PMID 39836092)
- [[sodium arsenite results in increased abundance of Arsenic] co-treated with [manganese chloride results in increased abundance of Manganese]] results in decreased expression of KNL1 mRNA (PMID 39836092)
- [[sodium arsenite results in increased abundance of Arsenic] co-treated with [manganese chloride results in increased abundance of Manganese]] results in decreased expression of KNOP1 mRNA (PMID 39836092)
- [sodium arsenite results in increased abundance of Arsenic] which results in decreased expression of KNOP1 mRNA (PMID 39836092)
- [[sodium arsenite results in increased abundance of Arsenic] co-treated with [manganese chloride results in increased abundance of Manganese]] results in decreased expression of KNTC1 mRNA (PMID 39836092)
- [sodium arsenite results in increased abundance of Arsenic] which results in decreased expression of KNTC1 mRNA (PMID 39836092)
- [sodium arsenate results in increased abundance of Arsenic] which results in decreased expression of KPLCE mRNA (PMID 32525701)
- [sodium arsenate results in increased abundance of Arsenic] which results in decreased expression of KPRP mRNA (PMID 32525701)
- [[sodium arsenite results in increased abundance of Arsenic] co-treated with [manganese chloride results in increased abundance of Manganese]] results in increased expression of KRABD1 mRNA (PMID 39836092)
- [[sodium arsenite results in increased abundance of Arsenic] co-treated with [manganese chloride results in increased abundance of Manganese]] results in increased expression of KRABD5 mRNA (PMID 39836092)
- [sodium arsenite results in increased abundance of Arsenic] which results in increased expression of KRABD5 mRNA (PMID 39836092)
- KRAS affects the reaction [Arsenic results in increased phosphorylation of MAPK1 protein] (PMID 25273566)
- KRAS affects the reaction [Arsenic results in increased phosphorylation of MAPK3 protein] (PMID 25273566)
- KRAS affects the reaction [Arsenic results in increased secretion of MMP9 protein] (PMID 25273566)
- KRAS affects the susceptibility to Arsenic (PMID 25273566)
- [sodium arsenate results in increased abundance of Arsenic] which results in decreased expression of KRT1 mRNA (PMID 32525701)
- [sodium arsenate results in increased abundance of Arsenic] which results in decreased expression of KRT10 mRNA (PMID 32525701)
- [sodium arsenate results in increased abundance of Arsenic] which results in decreased expression of KRT15 mRNA (PMID 32525701)
- [[sodium arsenite results in increased abundance of Arsenic] co-treated with [manganese chloride results in increased abundance of Manganese]] results in decreased expression of KRT18 mRNA (PMID 39836092)
- [sodium arsenite results in increased abundance of Arsenic] which results in decreased expression of KRT18 mRNA (PMID 39836092)
- [sodium arsenate results in increased abundance of Arsenic] which results in decreased expression of KRT2 mRNA (PMID 32525701)
- [sodium arsenate results in increased abundance of Arsenic] which results in decreased expression of KRT27 mRNA (PMID 32525701)
- [[sodium arsenite results in increased abundance of Arsenic] co-treated with [manganese chloride results in increased abundance of Manganese]] results in increased expression of KRT34 mRNA (PMID 39836092)
- [sodium arsenite results in increased abundance of Arsenic] which results in increased expression of KRT34 mRNA (PMID 39836092)
- [sodium arsenate results in increased abundance of Arsenic] which results in decreased expression of KRT37 mRNA (PMID 32525701)
- [sodium arsenate results in increased abundance of Arsenic] which results in decreased expression of KRT77 mRNA (PMID 32525701)
- [sodium arsenate results in increased abundance of Arsenic] which results in decreased expression of KRT78 mRNA (PMID 32525701)
- [sodium arsenate results in increased abundance of Arsenic] which results in decreased expression of KRT79 mRNA (PMID 32525701)
- [[sodium arsenite results in increased abundance of Arsenic] co-treated with [manganese chloride results in increased abundance of Manganese]] results in decreased expression of KRT8 mRNA (PMID 39836092)
- [sodium arsenite results in increased abundance of Arsenic] which results in decreased expression of KRT8 mRNA (PMID 39836092)
- [sodium arsenate results in increased abundance of Arsenic] which results in decreased expression of KRT80 mRNA (PMID 32525701)
- [[sodium arsenite results in increased abundance of Arsenic] co-treated with [manganese chloride results in increased abundance of Manganese]] results in decreased expression of KRT80 mRNA (PMID 39836092)
- [sodium arsenite results in increased abundance of Arsenic] which results in decreased expression of KRT80 mRNA (PMID 39836092)
- [[sodium arsenite results in increased abundance of Arsenic] co-treated with [manganese chloride results in increased abundance of Manganese]] results in increased expression of KRTAP2-3 mRNA (PMID 39836092)
- [sodium arsenite results in increased abundance of Arsenic] which results in increased expression of KRTAP2-3 mRNA (PMID 39836092)
- [[sodium arsenite results in increased abundance of Arsenic] co-treated with [manganese chloride results in increased abundance of Manganese]] results in decreased expression of KSR1 mRNA (PMID 39836092)
- [sodium arsenite results in increased abundance of Arsenic] which results in decreased expression of KTN1 mRNA (PMID 39836092)
- [[sodium arsenite results in increased abundance of Arsenic] co-treated with [manganese chloride results in increased abundance of Manganese]] results in decreased expression of L1CAM mRNA (PMID 39836092)
- [sodium arsenite results in increased abundance of Arsenic] which results in decreased expression of L1CAM mRNA (PMID 39836092)
- [sodium arsenite results in increased abundance of Arsenic] which results in decreased expression of LAD1 mRNA (PMID 39836092)
- [sodium arsenate results in increased abundance of Arsenic] which results in increased expression of LAMA1 mRNA (PMID 32525701)
- [[sodium arsenite results in increased abundance of Arsenic] co-treated with [manganese chloride results in increased abundance of Manganese]] results in decreased expression of LAMA1 mRNA (PMID 39836092)
- [sodium arsenite results in increased abundance of Arsenic] which results in decreased expression of LAMA1 mRNA (PMID 39836092)
- [sodium arsenite results in increased abundance of Arsenic] which results in increased expression of LAMA4 mRNA (PMID 39836092)
- [[sodium arsenite results in increased abundance of Arsenic] co-treated with [manganese chloride results in increased abundance of Manganese]] results in decreased expression of LAMB1 mRNA (PMID 39836092)
